Possible Homo sapiens genes, matched automatically to the figure's text: LIN28B, KCNJ3, MTOR, KISS1

Caption: The overview of Lin28b and the signaling pathways that are involved in GnRH expression
Paper: Lin28b-let-7 Modulates mRNA Expression of GnRH1 Through Multiple Signaling Pathways Related to Glycolysis in GT1-7 Cells. Yujing Xie, et al. Animals (Basel). 2025 Jan;15(2). PMC11758636, F9
Pathway figure: Lin28b-let-7 Modulates mRNA Expression of GnRH1 Through Multiple Signaling Pathways Related to Glycolysis in GT1-7 Cells
